RHEA:88119: 3-phenylpropanal + NAD(+) + H2O = 3-phenylpropanoate + NADH + 2 H(+)

Left side:
- 3-phenylpropanal: CHEBI:39940; formula C9H10O, charge 0; SMILES O=CCCc1ccccc1
- NAD(+) [NAD(1−)]: CHEBI:57540; formula C21H26N7O14P2, charge -1; SMILES NC(=O)c1ccc[n+]([C@@H]2O[C@H](COP(=O)([O-])OP(=O)([O-])OC[C@H]3O[C@@H](n4cnc5c(N)ncnc54)[C@H](O)[C@@H]3O)[C@@H](O)[C@H]2O)c1
- H2O [water]: CHEBI:15377; formula H2O, charge 0; SMILES O
Right side:
- 3-phenylpropanoate [3-phenylpropionate]: CHEBI:51057; formula C9H9O2, charge -1; SMILES O=C([O-])CCc1ccccc1
- NADH [NADH(2−)]: CHEBI:57945; formula C21H27N7O14P2, charge -2; SMILES NC(=O)C1=CN([C@@H]2O[C@H](COP(=O)([O-])OP(=O)([O-])OC[C@H]3O[C@@H](n4cnc5c(N)ncnc54)[C@H](O)[C@@H]3O)[C@@H](O)[C@H]2O)C=CC1
- 2 x H(+) [hydron]: CHEBI:15378; formula H, charge 1; SMILES [H+]
Status: approved, chemically balanced.
Specific form of: an aldehyde + NAD(+) + H2O = a carboxylate + NADH + 2 H(+) (RHEA:16185)

Enzymes curated in Swiss-Prot (15 proteins, 11 organisms):
- Homo sapiens (Human): ALDH1A1, Aldehyde dehydrogenase 1A1 (P00352; physiological direction left-to-right; experimental; PMID:36966166); ALDH3A1, Aldehyde dehydrogenase 3A1 (P30838; physiological direction left-to-right; experimental; PMID:36966166)
- Bos taurus (Bovine): ALDH3A1, Aldehyde dehydrogenase 3A1 (P30907; physiological direction left-to-right; by similarity); ALDH1A1, Aldehyde dehydrogenase 1A1 (P48644; physiological direction left-to-right; by similarity)
- Canis lupus familiaris (Dog) (Canis familiaris): ALDH3A1, Aldehyde dehydrogenase 3A1 (A3RF36; physiological direction left-to-right; by similarity)
- Equus caballus (Horse): ALDH1A1, Aldehyde dehydrogenase 1A1 (P15437; physiological direction left-to-right; by similarity)
- Gallus gallus (Chicken): ALDH1A1, Aldehyde dehydrogenase 1A1 (P27463; physiological direction left-to-right; by similarity)
- Macaca fascicularis (Crab-eating macaque) (Cynomolgus monkey): ALDH1A1, Aldehyde dehydrogenase 1A1 (Q8HYE4; physiological direction left-to-right; by similarity)
- Mesocricetus auratus (Golden hamster): ALDH1A1, Aldehyde dehydrogenase 1A1 (P86886; physiological direction left-to-right; by similarity)
- Mus musculus (Mouse): Aldh1a1, Aldehyde dehydrogenase 1A1 (P24549; physiological direction left-to-right; by similarity); Aldh3a1, Aldehyde dehydrogenase 3A1 (P47739; physiological direction left-to-right; by similarity)
- Oryctolagus cuniculus (Rabbit): ALDH1A1, Aldehyde dehydrogenase 1A1 (Q8MI17; physiological direction left-to-right; by similarity)
- Ovis aries (Sheep): ALDH1A1, Aldehyde dehydrogenase 1A1 (P51977; physiological direction left-to-right; by similarity)
- Rattus norvegicus (Rat): Aldh3a1, Aldehyde dehydrogenase 3A1 (P11883; physiological direction left-to-right; by similarity); Aldh1a1, Aldehyde dehydrogenase 1A1 (P51647; physiological direction left-to-right; by similarity)

Literature: PMID:36966166
